MNXR109127: reaction in the MetaNetX namespace

Reaction: gamma-carotene (MNXM1048) + Acceptor (MNXM8975) + 2 H2O (WATER) = Reduced acceptor (MNXM1102419) + beta-zeacarotene (MNXM734701) + O2 (MNXM735438)
Not balanced or not checked.
Compounds:
- gamma-carotene (MNXM1048; chebi:27740), C40H56, charge 0, SMILES CC(C)=CCC/C(C)=C/C=C/C(C)=C/C=C/C(C)=C/C=C/C=C(C)/C=C/C=C(C)/C=C/C1=C(C)CCCC1(C)C
- Acceptor (MNXM8975; keggC:C00028)
- H2O (WATER; mnx:WATER), H2O, charge 0, SMILES [H]O[H]
- Reduced acceptor (MNXM1102419; keggC:C00030)
- beta-zeacarotene (MNXM734701; chebi:27533), C40H58, charge 0, SMILES CC(C)=CCC/C(C)=C/CC/C(C)=C/C=C/C(C)=C/C=C/C=C(C)/C=C/C=C(C)/C=C/C1=C(C)CCCC1(C)C
- O2 (MNXM735438; chebi:15379), O2, charge 0, SMILES O=O

The same reaction in each source database:
- KEGG R04803: beta-Zeacarotene + Oxygen + Reduced acceptor <=> gamma-Carotene + 2 H2O + Acceptor
